Organism: Homo sapiens
Category: Metabolite Pathway / Drug Action

Summary:
Profenamine, also known as Ethopropazine, is an antidyskinetic phenothiazine used to treat symptoms of Parkinson's disease. The drug improves muscle control and reuces stiffness which permits more normal movements of the body. It is also used to control severe reactions to certain medicines such as reserpine, phenothiazines, chlorprothixene, thiothixene, loxapine, and haloperidol. Because of its anticholinergic action, it is largely devoid of neurotoxic side effects. Profenamine partially blocks central cholinergic receptors, which helps to balance cholinergic and dopaminergic activity in the basal ganglia. This may decrease salivation and lead to smooth muscle relaxation. Profenamine causes a local anaesthetic effect due to the inhibition of NMDA glutamate receptors on nociceptive neuron pathways, which decreases pain. The inhibition of NMDA receptors causes hyperpolarization of the neuron, which prevents depolarizati0on. The excessive release of glutamate and hyperactivation on the dorsal horn neurons of the spinal cord is thought to be an integral feature of neuropathic pain, therefore the inhibition of this significantly decreases pain. Profenamine also inhibits muscarinic acetylcholine receptors M1 on the same neuron. Muscarinic acetylcholine receptors M1 normally would activate the Gq signalling cascade, which causes calcium to be released from the endoplasmic reticulum. This would then lead to depolarization. The inhibition of the muscarinic acetylcholine receptor M1 therefore causes further hyperpolarization of the neuron and prevents depolarization.

Proteins:
Glutamate [NMDA] receptor subunit epsilon-1 (GRIN2A, Q12879); Glutamate [NMDA] receptor subunit epsilon-2 (GRIN2B, Q13224); Glutamate [NMDA] receptor subunit 3A (GRIN3A, Q8TCU5); Inositol 1,4,5-trisphosphate receptor type 1 (ITPR1, Q14643); Muscarinic acetylcholine receptor M1 (CHRM1, P11229); Vesicular glutamate transporter 3 (SLC17A8, Q8NDX2); Voltage-dependent P/Q-type calcium channel subunit alpha-1A (CACNA1A, O00555); Glutaminase kidney isoform, mitochondrial (GLS, O94925); Phospholipase

Genes in the diagram:
GNAQ, PLCB1

Compounds and other labels in the diagram:
Activation; Ammonia; Calcium; diacylglycerol; Ethopropazine; Inhibition; Inositol 1,4,5-trisphosphate; L-Glutamic acid; L-Glutamine; Phosphatidylinositol 4,5-bisphosphate; Protein; Water

References:
PMID 17016423, PMID 2904117, PMID 2236897, PMID 11752352, PMID 12681372, PMID 2849655, PMID 29126136, PMID 21956443, PMID 22135383, PMID 21499247, PMID 23933819, PMID 24504326, PMID 25864721, PMID 8406025, PMID 7679115, PMID 9037519

Pathway: Profenamine Action Pathway (SMP0126229, PW127815)